MNXR118112: reaction in the MetaNetX namespace

Reaction: 6,8-dimethyl-6,7-didehydroergoline + H2O = dihydrochanoclavine-I aldehyde
Mass and charge balanced.
Compounds:
- 6,8-dimethyl-6,7-didehydroergoline (MNXM1100301; chebi:65034), C16H19N2, charge 1, SMILES CC1C=[N+](C)[C@@H]2CC3=CNC4=C3C(=CC=C4)[C@H]2C1
- H2O (WATER; mnx:WATER), H2O, charge 0, SMILES [H]O[H]
- dihydrochanoclavine-I aldehyde (MNXM1100457; chebi:65032), C16H21N2O, charge 1, SMILES C[NH2+][C@@H]1CC2=CNC3=C2C(=CC=C3)[C@H]1CC(C)C=O

The same reaction in each source database:
- KEGG R12091: Dihydrochanoclavine-I aldehyde + H+ <=> 6,8-Dimethyl-6,7-didehydroergoline + H2O
- MetaCyc RXN-13477: dihydrochanoclavine-I aldehyde => 6,8-dimethyl-6,7-didehydroergoline + H2O
- Rhea 36443: dihydrochanoclavine-I aldehyde = 6,8-dimethyl-6,7-didehydroergoline + H2O
- ModelSEED rxn40541: (6R,7R)-N-methyl-7-(2-methyl-3-oxopropyl)-2-azatricyclo[6.3.1.04,12]dodeca-1(11),3,8(12),9-tetraen-6-aminium = H2O + 6,8-Dimethyl-6,7-didehydroergoline
